EC 2.4.1.216, trehalose 6-phosphate phosphorylase (SABIO-RK enzyme)
Other names: alpha,alpha-trehalose 6-phosphate:phosphate beta-D-glucosyltransferase; trehalose 6-phosphate:phosphate beta-D-glucosyltransferase
Class: Transferases > Glycosyltransferases > Hexosyltransferases

Reactions measured:
- Phosphate + Trehalose 6-phosphate <-> D-Glucose 6-phosphate + beta-D-Glucose 1-phosphate
- Phosphate + Trehalose 6-phosphate <-> Glucose 6-phosphate + beta-D-Glucose 1-phosphate